Organism: Mus musculus
Source: CORUM 5.0

Subunits:
Blnk
Btk
Plcg2
Syk
Vav2

Complex: Blnk-Btk-Plcg2-Syk-Vav2 complex